Type: peptide

Targets:
- AT1 receptor [AGTR1] (agonist, full agonist; pIC50 8.4-8.5; human; PMID 26315714)
- AT2 receptor [AGTR2] (agonist, full agonist; pKd 10.4; human; PMID 8242249, 2775266)

Ligand: angiotensin III